ARCA-MONOMER (cpd28690) in ModelSEED biochemistry

Consumed in:
- ARCA-MONOMER + PHOSPHO-ARCB717 <=> ARCB-MONOMER + PHOSPHO-ARCA (rxn27705)
- ARCA-MONOMER + PHOSPHO-ARCB-HIS <=> ARCB-MONOMER + PHOSPHO-ARCA (rxn27711)